TANG_SEED_BRM-5-LEAVES_UP
Arabidopsis thaliana, PlantGSEA

Up-regulated genes selected seed-related in brm-5 leaves as revealed by microarray analysis (Table 1 PubmedID:18508955)

Collection: Literature

Genes (16):
- SESA5 (seed storage albumin 5)
- emb2746 (RNA-metabolising metallo-beta-lactamase family protein)
- LOX2 (lipoxygenase 2)
- TIL2 (DNA polymerase epsilon catalytic subunit)
- EM1 (Stress induced protein)
- LTP6 (lipid transfer protein 6)
- AT4G36700 (RmlC-like cupins superfamily protein)
- SESA3 (seed storage albumin 3)
- AT5G38160 (Bifunctional inhibitor/lipid-transfer protein/seed storage 2S albumin superfamily protein)
- LTP2 (lipid transfer protein 2)
- SESA2 (seed storage albumin 2)
- SIGE (sigma factor E)
- AT5G48490 (Bifunctional inhibitor/lipid-transfer protein/seed storage 2S albumin superfamily protein)
- BTS (zinc finger protein-like protein)
- AT1G62500 (Bifunctional inhibitor/lipid-transfer protein/seed storage 2S albumin superfamily protein)
- OPT3 (oligopeptide transporter)
